Reaction: (8Z,11Z,14Z,17Z)-eicosatetraenoyl-CoA (MNXM1104574) + Acceptor (MNXM8975) = (2E,8Z,11Z,14Z,17Z)-eicosapentaenoyl-CoA (MNXM145823) + a reduced two electron carrier (MNXM36)
Not balanced or not checked.
Compounds:
- (8Z,11Z,14Z,17Z)-eicosatetraenoyl-CoA (MNXM1104574; chebi:74265), C41H62N7O17P3S, charge -4, SMILES CC/C=C\C/C=C\C/C=C\C/C=C\CCCCCCC(=O)SCCNC(=O)CCNC(=O)[C@H](O)C(C)(C)COP(=O)([O-])OP(=O)([O-])OC[C@H]1O[C@@H](N2C=NC3=C2N=CN=C3N)[C@H](O)[C@@H]1OP(=O)([O-])[O-]
- Acceptor (MNXM8975; keggC:C00028)
- (2E,8Z,11Z,14Z,17Z)-eicosapentaenoyl-CoA (MNXM145823; chebi:76458), C41H60N7O17P3S, charge -4, SMILES CC/C=C\C/C=C\C/C=C\C/C=C\CCCC/C=C/C(=O)SCCNC(=O)CCNC(=O)[C@H](O)C(C)(C)COP(=O)([O-])OP(=O)([O-])OC[C@H]1O[C@@H](N2C=NC3=C2N=CN=C3N)[C@H](O)[C@@H]1OP(=O)([O-])[O-]
- a reduced two electron carrier (MNXM36; metacycM:Donor-H2), H4*, charge 0, SMILES [H][*]([H])([H])[H]

The same reaction in each source database:
- MetaCyc: (2E,8Z,11Z,14Z,17Z)-icosapentaenoyl-CoA + a reduced two electron carrier => (8Z,11Z,14Z,17Z)-icosatetraenoyl-CoA + an oxidized electron carrier
- ModelSEED: Donor-H2 + (2E,8Z,11Z,14Z,17Z)-icosa-2,8,11,14,17-pentaenoyl-CoA = (8Z,11Z,14Z,17Z)-Icosatetraenoyl-CoA + Acceptor

Names: very-long-chain enoyl-CoA reductase
EC numbers: 1.3.1.93 (very-long-chain enoyl-CoA reductase)
Source identifiers: MetaCyc RXN-16022, ModelSEED rxn42282
MetaNetX MNXR119780
